An enzyme

Reaction
(2R)-2-hydroxy-2-methylbutanenitrile = cyanide + butan-2-one

Reactions in KEGG
Cyanohydrin <=> Ketone + Cyanide ion (R02811)
Acetone cyanohydrin <=> Hydrogen cyanide + Acetone (R01553)
(2R)-2-Hydroxy-2-methylbutanenitrile <=> Methyl ethyl ketone + Hydrogen cyanide (R09358)

Substrates
(2R)-2-hydroxy-2-methylbutanenitrile

Products
cyanide; butan-2-one

Pathways
Cyanoamino acid metabolism (map00460)
Metabolic pathways (map01100)
Biosynthesis of secondary metabolites (map01110)

The enzyme described above: aliphatic (R)-hydroxynitrile lyase
EC 4.1.2.46
Class: Lyases > Carbon-carbon lyases > Aldehyde-lyases
Systematic name: (2R)-2-hydroxy-2-methylbutanenitrile butan-2-one-lyase (cyanide-forming)
Also called: (R)-HNL; (R)-oxynitrilase; (R)-hydroxynitrile lyase; LuHNL

Comment
The enzyme contains Zn2+ [1]. The enzyme catalyses the stereoselective synthesis of aliphatic (R)-cyanohydrins [1]. No activity towards mandelonitrile and 4-hydroxymandelonitrile [5]. Natural substrates for the (R)-oxynitrilase from Linum usitatissimum are acetone and butan-2-one, which are the building blocks of the cyanogen glycosides in Linum, linamarin and lotaustralin, or linustatin and neolinustatin, respectively [4].

Orthologs
aliphatic (R)-hydroxynitrile lyase (K14577)

History
EC 4.1.2.46 created 2011

References
Trummler K et al. Expression of the Zn2+-containing hydroxynitrile lyase from flax (Linum usitatissimum) in Pichia pastoris- utilization of the recombinant enzyme for enzymatic analysis and site-directed mutagenesis. Plant Sci 139:19-27 (1998)
Trummler K and Wajant H. Molecular cloning of acetone cyanohydrin lyase from flax (Linum usitatissimum). Definition of a novel class of hydroxynitrile lyases. J Biol Chem 272:4770-4 (1997) PMID:9030531
Albrecht J et al. Improved purification of an (R)-oxynitrilase from Linum usitatissimum (flax) and  investigation of the substrate range. Biotechnol Appl Biochem 17 ( Pt 2):191-203 (1993) PMID:8387315
Xu LL et al. Purification and characterization of acetone cyanohydrin lyase from Linum usitatissimum. Arch Biochem Biophys 263:256-63 (1988) PMID:3377504
Cabirol FL et al. Linum usitatissimum hydroxynitrile lyase cross-linked enzyme aggregates: a recyclable enantioselective catalyst. Adv Synth Catal 350:2329-2338 (2008)
Breithaupt H et al. Cloning and expression of (R)-hydroxynitrile lyase from Linum usitatissimum (flax). J Mol Catal B 6:315-332 (1999)
